Reaction: NADH (MNXM10) + (13Z)-docosenoyl-CoA (MNXM1103851) + acetyl-CoA (MNXM1104266) + H(+) (MNXM1) + H2O2 (MNXM732620) = (15Z)-tetracosenoyl-CoA (MNXM1103643) + CoA (MNXM727276) + O2 (MNXM735438) + NAD(+) (MNXM8) + H2O (WATER)
Mass and charge balanced.
Compounds:
- NADH (MNXM10; chebi:57945), C21H27N7O14P2, charge -2, SMILES NC(=O)C1=CN([C@@H]2O[C@H](COP(=O)([O-])OP(=O)([O-])OC[C@H]3O[C@@H](N4C=NC5=C4N=CN=C5N)[C@H](O)[C@@H]3O)[C@@H](O)[C@H]2O)C=CC1
- (13Z)-docosenoyl-CoA (MNXM1103851; chebi:74068), C43H72N7O17P3S, charge -4, SMILES CCCCCCCC/C=C\CCCCCCCCCCCC(=O)SCCNC(=O)CCNC(=O)[C@H](O)C(C)(C)COP(=O)([O-])OP(=O)([O-])OC[C@H]1O[C@@H](N2C=NC3=C2N=CN=C3N)[C@H](O)[C@@H]1OP(=O)([O-])[O-]
- acetyl-CoA (MNXM1104266; chebi:57288), C23H34N7O17P3S, charge -4, SMILES CC(=O)SCCNC(=O)CCNC(=O)[C@H](O)C(C)(C)COP(=O)([O-])OP(=O)([O-])OC[C@H]1O[C@@H](N2C=NC3=C2N=CN=C3N)[C@H](O)[C@@H]1OP(=O)([O-])[O-]
- H(+) (MNXM1; mnx:PROTON), H, charge 1, SMILES [H+]
- H2O2 (MNXM732620; chebi:16240), H2O2, charge 0, SMILES [H]OO[H]
- (15Z)-tetracosenoyl-CoA (MNXM1103643; chebi:74128), C45H76N7O17P3S, charge -4, SMILES CCCCCCCC/C=C\CCCCCCCCCCCCCC(=O)SCCNC(=O)CCNC(=O)[C@H](O)C(C)(C)COP(=O)([O-])OP(=O)([O-])OC[C@H]1O[C@@H](N2C=NC3=C2N=CN=C3N)[C@H](O)[C@@H]1OP(=O)([O-])[O-]
- CoA (MNXM727276; chebi:57287), C21H32N7O16P3S, charge -4, SMILES CC(C)(COP(=O)([O-])OP(=O)([O-])OC[C@H]1O[C@@H](N2C=NC3=C2N=CN=C3N)[C@H](O)[C@@H]1OP(=O)([O-])[O-])[C@@H](O)C(=O)NCCC(=O)NCCS
- O2 (MNXM735438; chebi:15379), O2, charge 0, SMILES O=O
- NAD(+) (MNXM8; chebi:57540), C21H26N7O14P2, charge -1, SMILES NC(=O)C1=CC=C[N+]([C@@H]2O[C@H](COP(=O)([O-])OP(=O)([O-])OC[C@H]3O[C@@H](N4C=NC5=C4N=CN=C5N)[C@H](O)[C@@H]3O)[C@@H](O)[C@H]2O)=C1
- H2O (WATER; mnx:WATER), H2O, charge 0, SMILES [H]O[H]

The same reaction in each source database:
- BiGG: Acetyl-CoA + Hydrogen peroxide + H+ + Nicotinamide adenine dinucleotide - reduced + 13-Docosenoyl Coenzyme A = Coenzyme A + H2O H2O + Nicotinamide adenine dinucleotide + O2 O2 + Nervonyl coenzyme A
- VMH: Nicotinamide adenine dinucleotide + Coenzyme A + O2 + Water + nervonyl coenzyme A => h + Nicotinamide adenine dinucleotide - reduced + Acetyl-CoA + Hydrogen peroxide + 13-docosenoylcoa

Names: Fatty Acid Beta Oxidation (C24:1->C22:1), Peroxisomal

Source identifiers: BiGG FAOXC241C221x, VMH FAOXC241C221x
MetaNetX MNXR157398
